jak3 (ZFIN:ZDB-GENE-070725-4)
Organism: Danio rerio
Type: Gene Ontology causal activity model

Annotated activities:
- jak3 acts causally upstream of or within lymphocyte differentiation [mutant phenotype: PMID 26590317]
- jak3 acts causally upstream of or within T cell differentiation in thymus [mutant phenotype: PMID 21562163]
- jak3 acts causally upstream of or within natural killer cell differentiation [mutant phenotype: PMID 27810924]
- jak3 acts causally upstream of or within T cell differentiation [mutant phenotype: PMID 27810924]